Curated chemical-gene interactions, Comparative Toxicogenomics Database (part 30 of 37)
Organism: Homo sapiens

- [NOG protein co-treated with the compound co-treated with dorsomorphin co-treated with 4-(5-benzo(1,3)dioxol-5-yl-4-pyridin-2-yl-1H-imidazol-2-yl)benzamide] results in increased expression of PLA2G7 mRNA (PMID 27188386)
- [NOG protein co-treated with the compound co-treated with dorsomorphin co-treated with 4-(5-benzo(1,3)dioxol-5-yl-4-pyridin-2-yl-1H-imidazol-2-yl)benzamide] results in increased expression of PLAAT1 mRNA (PMID 27188386)
- [NOG protein co-treated with the compound co-treated with dorsomorphin co-treated with 4-(5-benzo(1,3)dioxol-5-yl-4-pyridin-2-yl-1H-imidazol-2-yl)benzamide] results in increased expression of PLAAT3 mRNA (PMID 27188386)
- [NOG protein co-treated with the compound co-treated with dorsomorphin co-treated with 4-(5-benzo(1,3)dioxol-5-yl-4-pyridin-2-yl-1H-imidazol-2-yl)benzamide] results in increased expression of PLAC1 mRNA (PMID 27188386)
- [NOG protein co-treated with the compound co-treated with dorsomorphin co-treated with 4-(5-benzo(1,3)dioxol-5-yl-4-pyridin-2-yl-1H-imidazol-2-yl)benzamide] results in increased expression of PLAC9 mRNA (PMID 27188386)
- [NOG protein co-treated with the compound co-treated with dorsomorphin co-treated with 4-(5-benzo(1,3)dioxol-5-yl-4-pyridin-2-yl-1H-imidazol-2-yl)benzamide] results in increased expression of PLAT mRNA (PMID 27188386)
- [NOG protein co-treated with the compound co-treated with dorsomorphin co-treated with 4-(5-benzo(1,3)dioxol-5-yl-4-pyridin-2-yl-1H-imidazol-2-yl)benzamide] results in increased expression of PLCE1 mRNA (PMID 27188386)
- [NOG protein co-treated with the compound co-treated with dorsomorphin co-treated with 4-(5-benzo(1,3)dioxol-5-yl-4-pyridin-2-yl-1H-imidazol-2-yl)benzamide] results in increased expression of PLCG2 mRNA (PMID 27188386)
- [NOG protein co-treated with the compound co-treated with dorsomorphin co-treated with 4-(5-benzo(1,3)dioxol-5-yl-4-pyridin-2-yl-1H-imidazol-2-yl)benzamide] results in increased expression of PLD1 mRNA (PMID 27188386)
- [NOG protein co-treated with the compound co-treated with dorsomorphin co-treated with 4-(5-benzo(1,3)dioxol-5-yl-4-pyridin-2-yl-1H-imidazol-2-yl)benzamide] results in increased expression of PLEKHA2 mRNA (PMID 27188386)
- [NOG protein co-treated with the compound co-treated with dorsomorphin co-treated with 4-(5-benzo(1,3)dioxol-5-yl-4-pyridin-2-yl-1H-imidazol-2-yl)benzamide] results in increased expression of PLEKHF2 mRNA (PMID 27188386)
- [NOG protein co-treated with the compound co-treated with dorsomorphin co-treated with 4-(5-benzo(1,3)dioxol-5-yl-4-pyridin-2-yl-1H-imidazol-2-yl)benzamide] results in increased expression of PLEKHG6 mRNA (PMID 27188386)
- [NOG protein co-treated with the compound co-treated with dorsomorphin co-treated with 4-(5-benzo(1,3)dioxol-5-yl-4-pyridin-2-yl-1H-imidazol-2-yl)benzamide] results in increased expression of PLEKHH2 mRNA (PMID 27188386)
- [NOG protein co-treated with the compound co-treated with dorsomorphin co-treated with 4-(5-benzo(1,3)dioxol-5-yl-4-pyridin-2-yl-1H-imidazol-2-yl)benzamide] results in increased expression of PLK2 mRNA (PMID 27188386)
- [NOG protein co-treated with the compound co-treated with dorsomorphin co-treated with 4-(5-benzo(1,3)dioxol-5-yl-4-pyridin-2-yl-1H-imidazol-2-yl)benzamide] results in increased expression of PLOD2 mRNA (PMID 27188386)
- [NOG protein co-treated with the compound co-treated with dorsomorphin co-treated with 4-(5-benzo(1,3)dioxol-5-yl-4-pyridin-2-yl-1H-imidazol-2-yl)benzamide] results in increased expression of PLP2 mRNA (PMID 27188386)
- [NOG protein co-treated with the compound co-treated with dorsomorphin co-treated with 4-(5-benzo(1,3)dioxol-5-yl-4-pyridin-2-yl-1H-imidazol-2-yl)benzamide] results in increased expression of PLPP2 mRNA (PMID 27188386)
- [NOG protein co-treated with the compound co-treated with dorsomorphin co-treated with 4-(5-benzo(1,3)dioxol-5-yl-4-pyridin-2-yl-1H-imidazol-2-yl)benzamide] results in increased expression of PLS1 mRNA (PMID 27188386)
- [NOG protein co-treated with the compound co-treated with dorsomorphin co-treated with 4-(5-benzo(1,3)dioxol-5-yl-4-pyridin-2-yl-1H-imidazol-2-yl)benzamide] results in increased expression of PLSCR1 mRNA (PMID 27188386)
- [NOG protein co-treated with the compound co-treated with dorsomorphin co-treated with 4-(5-benzo(1,3)dioxol-5-yl-4-pyridin-2-yl-1H-imidazol-2-yl)benzamide] results in increased expression of PLSCR4 mRNA (PMID 27188386)
- [NOG protein co-treated with the compound co-treated with dorsomorphin co-treated with 4-(5-benzo(1,3)dioxol-5-yl-4-pyridin-2-yl-1H-imidazol-2-yl)benzamide] results in increased expression of PLXDC1 mRNA (PMID 27188386)
- [NOG protein co-treated with the compound co-treated with dorsomorphin co-treated with 4-(5-benzo(1,3)dioxol-5-yl-4-pyridin-2-yl-1H-imidazol-2-yl)benzamide] results in increased expression of PLXNA2 mRNA (PMID 27188386)
- [NOG protein co-treated with the compound co-treated with dorsomorphin co-treated with 4-(5-benzo(1,3)dioxol-5-yl-4-pyridin-2-yl-1H-imidazol-2-yl)benzamide] results in increased expression of PLXND1 mRNA (PMID 27188386)
- [NOG protein co-treated with the compound co-treated with dorsomorphin co-treated with 4-(5-benzo(1,3)dioxol-5-yl-4-pyridin-2-yl-1H-imidazol-2-yl)benzamide] results in increased expression of PMP22 mRNA (PMID 27188386)
- [NOG protein co-treated with the compound co-treated with dorsomorphin co-treated with 4-(5-benzo(1,3)dioxol-5-yl-4-pyridin-2-yl-1H-imidazol-2-yl)benzamide] results in increased expression of PMP2 mRNA (PMID 27188386)
- [NOG protein co-treated with the compound co-treated with dorsomorphin co-treated with 4-(5-benzo(1,3)dioxol-5-yl-4-pyridin-2-yl-1H-imidazol-2-yl)benzamide] results in increased expression of PNLIPRP2 mRNA (PMID 27188386)
- [NOG protein co-treated with the compound co-treated with dorsomorphin co-treated with 4-(5-benzo(1,3)dioxol-5-yl-4-pyridin-2-yl-1H-imidazol-2-yl)benzamide] results in increased expression of PNPLA3 mRNA (PMID 27188386)
- [NOG protein co-treated with the compound co-treated with dorsomorphin co-treated with 4-(5-benzo(1,3)dioxol-5-yl-4-pyridin-2-yl-1H-imidazol-2-yl)benzamide] results in increased expression of PNP mRNA (PMID 27188386)
- [NOG protein co-treated with the compound co-treated with dorsomorphin co-treated with 4-(5-benzo(1,3)dioxol-5-yl-4-pyridin-2-yl-1H-imidazol-2-yl)benzamide] results in increased expression of PNPO mRNA (PMID 27188386)
- [NOG protein co-treated with the compound co-treated with dorsomorphin co-treated with 4-(5-benzo(1,3)dioxol-5-yl-4-pyridin-2-yl-1H-imidazol-2-yl)benzamide] results in increased expression of PODXL mRNA (PMID 27188386)
- [NOG protein co-treated with the compound co-treated with dorsomorphin co-treated with 4-(5-benzo(1,3)dioxol-5-yl-4-pyridin-2-yl-1H-imidazol-2-yl)benzamide] results in increased expression of POF1B mRNA (PMID 27188386)
- [NOG protein co-treated with the compound co-treated with dorsomorphin co-treated with 4-(5-benzo(1,3)dioxol-5-yl-4-pyridin-2-yl-1H-imidazol-2-yl)benzamide] results in increased expression of POLD3 mRNA (PMID 27188386)
- [NOG protein co-treated with the compound co-treated with dorsomorphin co-treated with 4-(5-benzo(1,3)dioxol-5-yl-4-pyridin-2-yl-1H-imidazol-2-yl)benzamide] results in increased expression of POLQ mRNA (PMID 27188386)
- [NOG protein co-treated with the compound co-treated with dorsomorphin co-treated with 4-(5-benzo(1,3)dioxol-5-yl-4-pyridin-2-yl-1H-imidazol-2-yl)benzamide] results in increased expression of POLR3G mRNA (PMID 27188386)
- [NOG protein co-treated with the compound co-treated with dorsomorphin co-treated with 4-(5-benzo(1,3)dioxol-5-yl-4-pyridin-2-yl-1H-imidazol-2-yl)benzamide] results in increased expression of POMT2 mRNA (PMID 27188386)
- [NOG protein co-treated with the compound co-treated with dorsomorphin co-treated with 4-(5-benzo(1,3)dioxol-5-yl-4-pyridin-2-yl-1H-imidazol-2-yl)benzamide] results in increased expression of POSTN mRNA (PMID 27188386)
- [NOG protein co-treated with the compound co-treated with dorsomorphin co-treated with 4-(5-benzo(1,3)dioxol-5-yl-4-pyridin-2-yl-1H-imidazol-2-yl)benzamide] results in increased expression of PPA1 mRNA (PMID 27188386)
- [NOG protein co-treated with the compound co-treated with dorsomorphin co-treated with 4-(5-benzo(1,3)dioxol-5-yl-4-pyridin-2-yl-1H-imidazol-2-yl)benzamide] results in increased expression of PPARA mRNA (PMID 27188386)
- [NOG protein co-treated with the compound co-treated with dorsomorphin co-treated with 4-(5-benzo(1,3)dioxol-5-yl-4-pyridin-2-yl-1H-imidazol-2-yl)benzamide] results in increased expression of PPARGC1A mRNA (PMID 27188386)
- [NOG protein co-treated with the compound co-treated with dorsomorphin co-treated with 4-(5-benzo(1,3)dioxol-5-yl-4-pyridin-2-yl-1H-imidazol-2-yl)benzamide] results in increased expression of PPARGC1B mRNA (PMID 27188386)
- [NOG protein co-treated with the compound co-treated with dorsomorphin co-treated with 4-(5-benzo(1,3)dioxol-5-yl-4-pyridin-2-yl-1H-imidazol-2-yl)benzamide] results in increased expression of PPARG mRNA (PMID 27188386)
- [NOG protein co-treated with the compound co-treated with dorsomorphin co-treated with 4-(5-benzo(1,3)dioxol-5-yl-4-pyridin-2-yl-1H-imidazol-2-yl)benzamide] results in increased expression of PPIB mRNA (PMID 27188386)
- [NOG protein co-treated with the compound co-treated with dorsomorphin co-treated with 4-(5-benzo(1,3)dioxol-5-yl-4-pyridin-2-yl-1H-imidazol-2-yl)benzamide] results in increased expression of PPIC mRNA (PMID 27188386)
- [NOG protein co-treated with the compound co-treated with dorsomorphin co-treated with 4-(5-benzo(1,3)dioxol-5-yl-4-pyridin-2-yl-1H-imidazol-2-yl)benzamide] results in increased expression of PPIF mRNA (PMID 27188386)
- [NOG protein co-treated with the compound co-treated with dorsomorphin co-treated with 4-(5-benzo(1,3)dioxol-5-yl-4-pyridin-2-yl-1H-imidazol-2-yl)benzamide] results in increased expression of PPL mRNA (PMID 27188386)
- [NOG protein co-treated with the compound co-treated with dorsomorphin co-treated with 4-(5-benzo(1,3)dioxol-5-yl-4-pyridin-2-yl-1H-imidazol-2-yl)benzamide] results in increased expression of PPM1H mRNA (PMID 27188386)
- [NOG protein co-treated with the compound co-treated with dorsomorphin co-treated with 4-(5-benzo(1,3)dioxol-5-yl-4-pyridin-2-yl-1H-imidazol-2-yl)benzamide] results in increased expression of PPM1J mRNA (PMID 27188386)
- [NOG protein co-treated with the compound co-treated with dorsomorphin co-treated with 4-(5-benzo(1,3)dioxol-5-yl-4-pyridin-2-yl-1H-imidazol-2-yl)benzamide] results in increased expression of PPM1K mRNA (PMID 27188386)
- [NOG protein co-treated with the compound co-treated with dorsomorphin co-treated with 4-(5-benzo(1,3)dioxol-5-yl-4-pyridin-2-yl-1H-imidazol-2-yl)benzamide] results in increased expression of PPM1L mRNA (PMID 27188386)
- [NOG protein co-treated with the compound co-treated with dorsomorphin co-treated with 4-(5-benzo(1,3)dioxol-5-yl-4-pyridin-2-yl-1H-imidazol-2-yl)benzamide] results in increased expression of PPP1R13L mRNA (PMID 27188386)
- [NOG protein co-treated with the compound co-treated with dorsomorphin co-treated with 4-(5-benzo(1,3)dioxol-5-yl-4-pyridin-2-yl-1H-imidazol-2-yl)benzamide] results in increased expression of PPP1R14A mRNA (PMID 27188386)
- [NOG protein co-treated with the compound co-treated with dorsomorphin co-treated with 4-(5-benzo(1,3)dioxol-5-yl-4-pyridin-2-yl-1H-imidazol-2-yl)benzamide] results in increased expression of PPP1R14C mRNA (PMID 27188386)
- [NOG protein co-treated with the compound co-treated with dorsomorphin co-treated with 4-(5-benzo(1,3)dioxol-5-yl-4-pyridin-2-yl-1H-imidazol-2-yl)benzamide] results in increased expression of PPP1R1A mRNA (PMID 27188386)
- [NOG protein co-treated with the compound co-treated with dorsomorphin co-treated with 4-(5-benzo(1,3)dioxol-5-yl-4-pyridin-2-yl-1H-imidazol-2-yl)benzamide] results in increased expression of PPP1R2 mRNA (PMID 27188386)
- [NOG protein co-treated with the compound co-treated with dorsomorphin co-treated with 4-(5-benzo(1,3)dioxol-5-yl-4-pyridin-2-yl-1H-imidazol-2-yl)benzamide] results in increased expression of PPP1R3B mRNA (PMID 27188386)
- [NOG protein co-treated with the compound co-treated with dorsomorphin co-treated with 4-(5-benzo(1,3)dioxol-5-yl-4-pyridin-2-yl-1H-imidazol-2-yl)benzamide] results in increased expression of PPP1R3D mRNA (PMID 27188386)
- [NOG protein co-treated with the compound co-treated with dorsomorphin co-treated with 4-(5-benzo(1,3)dioxol-5-yl-4-pyridin-2-yl-1H-imidazol-2-yl)benzamide] results in increased expression of PPP2R1B mRNA (PMID 27188386)
- [NOG protein co-treated with the compound co-treated with dorsomorphin co-treated with 4-(5-benzo(1,3)dioxol-5-yl-4-pyridin-2-yl-1H-imidazol-2-yl)benzamide] results in increased expression of PPP2R2C mRNA (PMID 27188386)
- [NOG protein co-treated with the compound co-treated with dorsomorphin co-treated with 4-(5-benzo(1,3)dioxol-5-yl-4-pyridin-2-yl-1H-imidazol-2-yl)benzamide] results in increased expression of PPP2R5A mRNA (PMID 27188386)
- [NOG protein co-treated with the compound co-treated with dorsomorphin co-treated with 4-(5-benzo(1,3)dioxol-5-yl-4-pyridin-2-yl-1H-imidazol-2-yl)benzamide] results in increased expression of PPP3CC mRNA (PMID 27188386)
- [NOG protein co-treated with the compound co-treated with dorsomorphin co-treated with 4-(5-benzo(1,3)dioxol-5-yl-4-pyridin-2-yl-1H-imidazol-2-yl)benzamide] results in increased expression of PPP4R4 mRNA (PMID 27188386)
- [NOG protein co-treated with the compound co-treated with dorsomorphin co-treated with 4-(5-benzo(1,3)dioxol-5-yl-4-pyridin-2-yl-1H-imidazol-2-yl)benzamide] results in increased expression of PRADC1 mRNA (PMID 27188386)
- [NOG protein co-treated with the compound co-treated with dorsomorphin co-treated with 4-(5-benzo(1,3)dioxol-5-yl-4-pyridin-2-yl-1H-imidazol-2-yl)benzamide] results in increased expression of PRAG1 mRNA (PMID 27188386)
- [NOG protein co-treated with the compound co-treated with dorsomorphin co-treated with 4-(5-benzo(1,3)dioxol-5-yl-4-pyridin-2-yl-1H-imidazol-2-yl)benzamide] results in increased expression of PRDM1 mRNA (PMID 27188386)
- [NOG protein co-treated with the compound co-treated with dorsomorphin co-treated with 4-(5-benzo(1,3)dioxol-5-yl-4-pyridin-2-yl-1H-imidazol-2-yl)benzamide] results in increased expression of PRKAA2 mRNA (PMID 27188386)
- [NOG protein co-treated with the compound co-treated with dorsomorphin co-treated with 4-(5-benzo(1,3)dioxol-5-yl-4-pyridin-2-yl-1H-imidazol-2-yl)benzamide] results in increased expression of PRKAR2A mRNA (PMID 27188386)
- [NOG protein co-treated with the compound co-treated with dorsomorphin co-treated with 4-(5-benzo(1,3)dioxol-5-yl-4-pyridin-2-yl-1H-imidazol-2-yl)benzamide] results in increased expression of PRKCA mRNA (PMID 27188386)
- [NOG protein co-treated with the compound co-treated with dorsomorphin co-treated with 4-(5-benzo(1,3)dioxol-5-yl-4-pyridin-2-yl-1H-imidazol-2-yl)benzamide] results in increased expression of PRKCB mRNA (PMID 27188386)
- [NOG protein co-treated with the compound co-treated with dorsomorphin co-treated with 4-(5-benzo(1,3)dioxol-5-yl-4-pyridin-2-yl-1H-imidazol-2-yl)benzamide] results in increased expression of PRKCE mRNA (PMID 27188386)
- [NOG protein co-treated with the compound co-treated with dorsomorphin co-treated with 4-(5-benzo(1,3)dioxol-5-yl-4-pyridin-2-yl-1H-imidazol-2-yl)benzamide] results in increased expression of PRKCH mRNA (PMID 27188386)
- [NOG protein co-treated with the compound co-treated with dorsomorphin co-treated with 4-(5-benzo(1,3)dioxol-5-yl-4-pyridin-2-yl-1H-imidazol-2-yl)benzamide] results in increased expression of PRKXP1 mRNA (PMID 27188386)
- [NOG protein co-treated with the compound co-treated with dorsomorphin co-treated with 4-(5-benzo(1,3)dioxol-5-yl-4-pyridin-2-yl-1H-imidazol-2-yl)benzamide] results in increased expression of PRNP mRNA (PMID 27188386)
- [NOG protein co-treated with the compound co-treated with dorsomorphin co-treated with 4-(5-benzo(1,3)dioxol-5-yl-4-pyridin-2-yl-1H-imidazol-2-yl)benzamide] results in increased expression of PROC mRNA (PMID 27188386)
- [NOG protein co-treated with the compound co-treated with dorsomorphin co-treated with 4-(5-benzo(1,3)dioxol-5-yl-4-pyridin-2-yl-1H-imidazol-2-yl)benzamide] results in increased expression of PROCR mRNA (PMID 27188386)
- [NOG protein co-treated with the compound co-treated with dorsomorphin co-treated with 4-(5-benzo(1,3)dioxol-5-yl-4-pyridin-2-yl-1H-imidazol-2-yl)benzamide] results in increased expression of PROS1 mRNA (PMID 27188386)
- [NOG protein co-treated with the compound co-treated with dorsomorphin co-treated with 4-(5-benzo(1,3)dioxol-5-yl-4-pyridin-2-yl-1H-imidazol-2-yl)benzamide] results in increased expression of PROSER2 mRNA (PMID 27188386)
- [NOG protein co-treated with the compound co-treated with dorsomorphin co-treated with 4-(5-benzo(1,3)dioxol-5-yl-4-pyridin-2-yl-1H-imidazol-2-yl)benzamide] results in increased expression of PROX1 mRNA (PMID 27188386)
- [NOG protein co-treated with the compound co-treated with dorsomorphin co-treated with 4-(5-benzo(1,3)dioxol-5-yl-4-pyridin-2-yl-1H-imidazol-2-yl)benzamide] results in increased expression of PRR15 mRNA (PMID 27188386)
- [NOG protein co-treated with the compound co-treated with dorsomorphin co-treated with 4-(5-benzo(1,3)dioxol-5-yl-4-pyridin-2-yl-1H-imidazol-2-yl)benzamide] results in increased expression of PRRG1 mRNA (PMID 27188386)
- [NOG protein co-treated with the compound co-treated with dorsomorphin co-treated with 4-(5-benzo(1,3)dioxol-5-yl-4-pyridin-2-yl-1H-imidazol-2-yl)benzamide] results in increased expression of PRRG4 mRNA (PMID 27188386)
- [NOG protein co-treated with the compound co-treated with dorsomorphin co-treated with 4-(5-benzo(1,3)dioxol-5-yl-4-pyridin-2-yl-1H-imidazol-2-yl)benzamide] results in increased expression of PRSS12 mRNA (PMID 27188386)
- [NOG protein co-treated with the compound co-treated with dorsomorphin co-treated with 4-(5-benzo(1,3)dioxol-5-yl-4-pyridin-2-yl-1H-imidazol-2-yl)benzamide] results in increased expression of PRSS16 mRNA (PMID 27188386)
- [NOG protein co-treated with the compound co-treated with dorsomorphin co-treated with 4-(5-benzo(1,3)dioxol-5-yl-4-pyridin-2-yl-1H-imidazol-2-yl)benzamide] results in increased expression of PRSS35 mRNA (PMID 27188386)
- [NOG protein co-treated with the compound co-treated with dorsomorphin co-treated with 4-(5-benzo(1,3)dioxol-5-yl-4-pyridin-2-yl-1H-imidazol-2-yl)benzamide] results in increased expression of PRSS8 mRNA (PMID 27188386)
- [NOG protein co-treated with the compound co-treated with dorsomorphin co-treated with 4-(5-benzo(1,3)dioxol-5-yl-4-pyridin-2-yl-1H-imidazol-2-yl)benzamide] results in increased expression of PRXL2C mRNA (PMID 27188386)
- [NOG protein co-treated with the compound co-treated with dorsomorphin co-treated with 4-(5-benzo(1,3)dioxol-5-yl-4-pyridin-2-yl-1H-imidazol-2-yl)benzamide] results in increased expression of PSMB10 mRNA (PMID 27188386)
- [NOG protein co-treated with the compound co-treated with dorsomorphin co-treated with 4-(5-benzo(1,3)dioxol-5-yl-4-pyridin-2-yl-1H-imidazol-2-yl)benzamide] results in increased expression of PSMB7 mRNA (PMID 27188386)
- [NOG protein co-treated with the compound co-treated with dorsomorphin co-treated with 4-(5-benzo(1,3)dioxol-5-yl-4-pyridin-2-yl-1H-imidazol-2-yl)benzamide] results in increased expression of PSME3 mRNA (PMID 27188386)
- [NOG protein co-treated with the compound co-treated with dorsomorphin co-treated with 4-(5-benzo(1,3)dioxol-5-yl-4-pyridin-2-yl-1H-imidazol-2-yl)benzamide] results in increased expression of PSMG1 mRNA (PMID 27188386)
- [NOG protein co-treated with the compound co-treated with dorsomorphin co-treated with 4-(5-benzo(1,3)dioxol-5-yl-4-pyridin-2-yl-1H-imidazol-2-yl)benzamide] results in increased expression of PSPC1 mRNA (PMID 27188386)
- [NOG protein co-treated with the compound co-treated with dorsomorphin co-treated with 4-(5-benzo(1,3)dioxol-5-yl-4-pyridin-2-yl-1H-imidazol-2-yl)benzamide] results in increased expression of PSTPIP2 mRNA (PMID 27188386)
- [NOG protein co-treated with the compound co-treated with dorsomorphin co-treated with 4-(5-benzo(1,3)dioxol-5-yl-4-pyridin-2-yl-1H-imidazol-2-yl)benzamide] results in increased expression of PTEN mRNA (PMID 27188386)
- [NOG protein co-treated with the compound co-treated with dorsomorphin co-treated with 4-(5-benzo(1,3)dioxol-5-yl-4-pyridin-2-yl-1H-imidazol-2-yl)benzamide] results in increased expression of PTGER3 mRNA (PMID 27188386)
- [NOG protein co-treated with the compound co-treated with dorsomorphin co-treated with 4-(5-benzo(1,3)dioxol-5-yl-4-pyridin-2-yl-1H-imidazol-2-yl)benzamide] results in increased expression of PTGER4 mRNA (PMID 27188386)
- [NOG protein co-treated with the compound co-treated with dorsomorphin co-treated with 4-(5-benzo(1,3)dioxol-5-yl-4-pyridin-2-yl-1H-imidazol-2-yl)benzamide] results in increased expression of PTGFRN mRNA (PMID 27188386)
- [NOG protein co-treated with the compound co-treated with dorsomorphin co-treated with 4-(5-benzo(1,3)dioxol-5-yl-4-pyridin-2-yl-1H-imidazol-2-yl)benzamide] results in increased expression of PTGR1 mRNA (PMID 27188386)
- [NOG protein co-treated with the compound co-treated with dorsomorphin co-treated with 4-(5-benzo(1,3)dioxol-5-yl-4-pyridin-2-yl-1H-imidazol-2-yl)benzamide] results in increased expression of PTGS2 mRNA (PMID 27188386)
- [NOG protein co-treated with the compound co-treated with dorsomorphin co-treated with 4-(5-benzo(1,3)dioxol-5-yl-4-pyridin-2-yl-1H-imidazol-2-yl)benzamide] results in increased expression of PTH1R mRNA (PMID 27188386)
- [NOG protein co-treated with the compound co-treated with dorsomorphin co-treated with 4-(5-benzo(1,3)dioxol-5-yl-4-pyridin-2-yl-1H-imidazol-2-yl)benzamide] results in increased expression of PTN mRNA (PMID 27188386)
- [NOG protein co-treated with the compound co-treated with dorsomorphin co-treated with 4-(5-benzo(1,3)dioxol-5-yl-4-pyridin-2-yl-1H-imidazol-2-yl)benzamide] results in increased expression of PTPN3 mRNA (PMID 27188386)
- [NOG protein co-treated with the compound co-treated with dorsomorphin co-treated with 4-(5-benzo(1,3)dioxol-5-yl-4-pyridin-2-yl-1H-imidazol-2-yl)benzamide] results in increased expression of PTPRE mRNA (PMID 27188386)
- [NOG protein co-treated with the compound co-treated with dorsomorphin co-treated with 4-(5-benzo(1,3)dioxol-5-yl-4-pyridin-2-yl-1H-imidazol-2-yl)benzamide] results in increased expression of PTRH1 mRNA (PMID 27188386)
- [NOG protein co-treated with the compound co-treated with dorsomorphin co-treated with 4-(5-benzo(1,3)dioxol-5-yl-4-pyridin-2-yl-1H-imidazol-2-yl)benzamide] results in increased expression of PWRN1 mRNA (PMID 27188386)
- [NOG protein co-treated with the compound co-treated with dorsomorphin co-treated with 4-(5-benzo(1,3)dioxol-5-yl-4-pyridin-2-yl-1H-imidazol-2-yl)benzamide] results in increased expression of PWWP2B mRNA (PMID 27188386)
- [NOG protein co-treated with the compound co-treated with dorsomorphin co-treated with 4-(5-benzo(1,3)dioxol-5-yl-4-pyridin-2-yl-1H-imidazol-2-yl)benzamide] results in increased expression of PWWP3B mRNA (PMID 27188386)
- [NOG protein co-treated with the compound co-treated with dorsomorphin co-treated with 4-(5-benzo(1,3)dioxol-5-yl-4-pyridin-2-yl-1H-imidazol-2-yl)benzamide] results in increased expression of PXDC1 mRNA (PMID 27188386)
- [NOG protein co-treated with the compound co-treated with dorsomorphin co-treated with 4-(5-benzo(1,3)dioxol-5-yl-4-pyridin-2-yl-1H-imidazol-2-yl)benzamide] results in increased expression of PYGL mRNA (PMID 27188386)
- [NOG protein co-treated with the compound co-treated with dorsomorphin co-treated with 4-(5-benzo(1,3)dioxol-5-yl-4-pyridin-2-yl-1H-imidazol-2-yl)benzamide] results in increased expression of QKI mRNA (PMID 27188386)
- [NOG protein co-treated with the compound co-treated with dorsomorphin co-treated with 4-(5-benzo(1,3)dioxol-5-yl-4-pyridin-2-yl-1H-imidazol-2-yl)benzamide] results in increased expression of QRFPR mRNA (PMID 27188386)
- [NOG protein co-treated with the compound co-treated with dorsomorphin co-treated with 4-(5-benzo(1,3)dioxol-5-yl-4-pyridin-2-yl-1H-imidazol-2-yl)benzamide] results in increased expression of RAB11FIP4 mRNA (PMID 27188386)
- [NOG protein co-treated with the compound co-treated with dorsomorphin co-treated with 4-(5-benzo(1,3)dioxol-5-yl-4-pyridin-2-yl-1H-imidazol-2-yl)benzamide] results in increased expression of RAB11FIP5 mRNA (PMID 27188386)
- [NOG protein co-treated with the compound co-treated with dorsomorphin co-treated with 4-(5-benzo(1,3)dioxol-5-yl-4-pyridin-2-yl-1H-imidazol-2-yl)benzamide] results in increased expression of RAB15 mRNA (PMID 27188386)
- [NOG protein co-treated with the compound co-treated with dorsomorphin co-treated with 4-(5-benzo(1,3)dioxol-5-yl-4-pyridin-2-yl-1H-imidazol-2-yl)benzamide] results in increased expression of RAB17 mRNA (PMID 27188386)
- [NOG protein co-treated with the compound co-treated with dorsomorphin co-treated with 4-(5-benzo(1,3)dioxol-5-yl-4-pyridin-2-yl-1H-imidazol-2-yl)benzamide] results in increased expression of RAB20 mRNA (PMID 27188386)
- [NOG protein co-treated with the compound co-treated with dorsomorphin co-treated with 4-(5-benzo(1,3)dioxol-5-yl-4-pyridin-2-yl-1H-imidazol-2-yl)benzamide] results in increased expression of RAB25 mRNA (PMID 27188386)
- [NOG protein co-treated with the compound co-treated with dorsomorphin co-treated with 4-(5-benzo(1,3)dioxol-5-yl-4-pyridin-2-yl-1H-imidazol-2-yl)benzamide] results in increased expression of RAB27A mRNA (PMID 27188386)
- [NOG protein co-treated with the compound co-treated with dorsomorphin co-treated with 4-(5-benzo(1,3)dioxol-5-yl-4-pyridin-2-yl-1H-imidazol-2-yl)benzamide] results in increased expression of RAB27B mRNA (PMID 27188386)
- [NOG protein co-treated with the compound co-treated with dorsomorphin co-treated with 4-(5-benzo(1,3)dioxol-5-yl-4-pyridin-2-yl-1H-imidazol-2-yl)benzamide] results in increased expression of RAB29 mRNA (PMID 27188386)
- [NOG protein co-treated with the compound co-treated with dorsomorphin co-treated with 4-(5-benzo(1,3)dioxol-5-yl-4-pyridin-2-yl-1H-imidazol-2-yl)benzamide] results in increased expression of RAB31 mRNA (PMID 27188386)
- [NOG protein co-treated with the compound co-treated with dorsomorphin co-treated with 4-(5-benzo(1,3)dioxol-5-yl-4-pyridin-2-yl-1H-imidazol-2-yl)benzamide] results in increased expression of RAB38 mRNA (PMID 27188386)
- [NOG protein co-treated with the compound co-treated with dorsomorphin co-treated with 4-(5-benzo(1,3)dioxol-5-yl-4-pyridin-2-yl-1H-imidazol-2-yl)benzamide] results in increased expression of RAB3C mRNA (PMID 27188386)
- [NOG protein co-treated with the compound co-treated with dorsomorphin co-treated with 4-(5-benzo(1,3)dioxol-5-yl-4-pyridin-2-yl-1H-imidazol-2-yl)benzamide] results in increased expression of RAB40B mRNA (PMID 27188386)
- [NOG protein co-treated with the compound co-treated with dorsomorphin co-treated with 4-(5-benzo(1,3)dioxol-5-yl-4-pyridin-2-yl-1H-imidazol-2-yl)benzamide] results in increased expression of RAB7A mRNA (PMID 27188386)
- [NOG protein co-treated with the compound co-treated with dorsomorphin co-treated with 4-(5-benzo(1,3)dioxol-5-yl-4-pyridin-2-yl-1H-imidazol-2-yl)benzamide] results in increased expression of RABGAP1L mRNA (PMID 27188386)
- [NOG protein co-treated with the compound co-treated with dorsomorphin co-treated with 4-(5-benzo(1,3)dioxol-5-yl-4-pyridin-2-yl-1H-imidazol-2-yl)benzamide] results in increased expression of RABGGTB mRNA (PMID 27188386)
- [NOG protein co-treated with the compound co-treated with dorsomorphin co-treated with 4-(5-benzo(1,3)dioxol-5-yl-4-pyridin-2-yl-1H-imidazol-2-yl)benzamide] results in increased expression of RAC2 mRNA (PMID 27188386)
- [NOG protein co-treated with the compound co-treated with dorsomorphin co-treated with 4-(5-benzo(1,3)dioxol-5-yl-4-pyridin-2-yl-1H-imidazol-2-yl)benzamide] results in increased expression of RAD51B mRNA (PMID 27188386)
- [NOG protein co-treated with the compound co-treated with dorsomorphin co-treated with 4-(5-benzo(1,3)dioxol-5-yl-4-pyridin-2-yl-1H-imidazol-2-yl)benzamide] results in increased expression of RAD51C mRNA (PMID 27188386)
- [NOG protein co-treated with the compound co-treated with dorsomorphin co-treated with 4-(5-benzo(1,3)dioxol-5-yl-4-pyridin-2-yl-1H-imidazol-2-yl)benzamide] results in increased expression of RADX mRNA (PMID 27188386)
- [NOG protein co-treated with the compound co-treated with dorsomorphin co-treated with 4-(5-benzo(1,3)dioxol-5-yl-4-pyridin-2-yl-1H-imidazol-2-yl)benzamide] results in increased expression of RAG1 mRNA (PMID 27188386)
- [NOG protein co-treated with the compound co-treated with dorsomorphin co-treated with 4-(5-benzo(1,3)dioxol-5-yl-4-pyridin-2-yl-1H-imidazol-2-yl)benzamide] results in increased expression of RAMP1 mRNA (PMID 27188386)
- [NOG protein co-treated with the compound co-treated with dorsomorphin co-treated with 4-(5-benzo(1,3)dioxol-5-yl-4-pyridin-2-yl-1H-imidazol-2-yl)benzamide] results in increased expression of RAP1GAP mRNA (PMID 27188386)
- [NOG protein co-treated with the compound co-treated with dorsomorphin co-treated with 4-(5-benzo(1,3)dioxol-5-yl-4-pyridin-2-yl-1H-imidazol-2-yl)benzamide] results in increased expression of RAP1GDS1 mRNA (PMID 27188386)
- [NOG protein co-treated with the compound co-treated with dorsomorphin co-treated with 4-(5-benzo(1,3)dioxol-5-yl-4-pyridin-2-yl-1H-imidazol-2-yl)benzamide] results in increased expression of RARRES2 mRNA (PMID 27188386)
- [NOG protein co-treated with the compound co-treated with dorsomorphin co-treated with 4-(5-benzo(1,3)dioxol-5-yl-4-pyridin-2-yl-1H-imidazol-2-yl)benzamide] results in increased expression of RASEF mRNA (PMID 27188386)

Compound: Valproic Acid (MeSH D014635)
